Caption: Thiamin metabolism in yeast and Arabidopsis and implications for rescuing yeast biosynthesis mutant lines. (a) Thiamin biosynthesis in Saccharomyces cerevisiae (Sc) and Arabidopsis thaliana (At). Full arrows indicate the thiamin biosynthesis de novo steps, dashed arrows indicate breakdown and enzymatic salvage of HMP and HET. The yeast (Sc) and Arabidopsis (At) genes, coding for the enzymes catalyzing the specific enzymatic step, are indicated. AtTH1 (Ajjawi et al., ) codes for a multifunctional enzyme executing steps catalyzed by the yeast enzymes coded by ScTHI20, ScTHI21 and ScTHI6. Note that thiamin biosynthesis enzymes involved in the pyrimidine branch utilize different precursors in Arabidopsis as compared to yeast. The metabolites able to alleviate thiamin deficiency in human metabolism, therefore B1 vitamers, are indicated within the green square. The pyrimidine and thiazole branches of vitamin B1 (vitB1) biosynthesis are indicated within the blue and orange squares, respectively. (b) Five different S. cerevisiae mutant lines are listed and the different metabolites proposed to rescue each strain, based on the genetic and biosynthetic knowledge, are summarized. The list of metabolites is based on their occurrence in the thiamin biosynthesis pathway (metabolites downstream and/or able to bypass the mutated enzyme are proposed to rescue the mutant strain). The list of rescuing metabolites is deduced from the current knowledge of yeast thiamin metabolism, and assumes that (phosphorylated) metabolites can be adequately taken up by yeast cells. Supply of one (or multiple) of the listed metabolites is hypothesized to suffice to restore growth. Abbreviations: PLP, pyridoxal‐5′‐phosphate; His, histidine; AIR, aminoimidazole ribonucleotide; Gly, glycine; Cys, cysteine; NAD, nicotinamide adenine dinucleotide; HMP‐PP, 4‐amino‐2‐methyl‐5‐hydroxymethylpyrimidine ((pyro)phosphate); HET‐P, 4‐methyl‐5‐β‐hydroxyethylthiazole (phosphate); TMP, thiamin monophosphate; TPP, thiamin pyrophosphate.
Paper: A novel panel of yeast assays for the assessment of thiamin and its biosynthetic intermediates in plant tissues. Simon Strobbe, et al. New Phytol. 2022 Apr;234(2):748-763. PMC9303440, F1
Pathway figure: Novel panel of yeast assays for the assessment of thiamin and its biosynthetic intermediates in plant tissues
